Regulon: CtsR regulon
Organism: Staphylococcus aureus subsp. aureus N315
Source: RegPrecise 3
Regulator type: Transcription factor
Regulation mode: repressor
Size: 13 genes in 6 operons
Method: comparative genomics reconstruction; positions are relative to the first gene's start codon
Biological process: Heat shock response
Effector: Heat shock
Regulator family: CtsR
Regulator locus tag: SA0480
Regulog: CtsR - Staphylococcaceae

Regulated operons:
Operon SA1838
  Site: AATCAAATTTGGTCAAA at -106 (score 5.3)
  SA1838: hypothetical protein
Operon hrcA-grpE-dnaK-dnaJ
  Site: ATTGACTTACTTTGACC at -73 (score 5.7)
  hrcA (SA1411): heat-inducible transcriptional repressor HrcA
  grpE (SA1410): heat shock molecular chaperone protein GrpE
  dnaK (SA1409): chaperone protein DnaK
  dnaJ (SA1408): chaperone protein DnaJ
Operon groES-groEL
  Site: TTTGACCAAATTTGATT at -86 (score 5.7)
  groES (SA1837): GroES protein
  groEL (SA1836): GroEL protein
Operon ctsR-SA0481-SA0482-clpC
  Sites: GGTCAAAATAGGTCATA at -55 (score 5.3); AGTCAAAGAAGGTCAAA at -32 (score 6.1)
  ctsR (SA0480): transcriptional regulator CtsR
  SA0481: UvrB/UvrC domain protein
  SA0482: putative ATP:guanido phosphotransferase
  clpC (SA0483): putative stress response-related Clp ATPas
Operon clpP
  Site: TTTGACCAAATTTGACT at -64 (score 5.9)
  clpP (SA0723): ATP-dependent protease proteolytic subunit ClpP
Operon clpB
  Site: GGTCAAAGAAAGTCAAA at -65 (score 6.1)
  clpB (SA0835): ClpB chaperone
